4-(3-pentylamino)-2,7-dimethyl-8-(2-methyl-4-methoxyphenyl)pyrazolo(1,5-a)pyrimidine
Rattus norvegicus, Comparative Toxicogenomics Database, MeSH C417190

4-(3-pentylamino)-2,7-dimethyl-8-(2-methyl-4-methoxyphenyl)pyrazolo(1,5-a)pyrimidine results in increased expression of mRNA:
- Abcc2, Cyp2b1, Cyp3a23-3a1, Slco1a1, Slco1a4, Ugt1a1, Ugt1a2 (PMID 15673846)
- Glrx2, Txnrd1, UGT1A6 (PMID 19768707)

4-(3-pentylamino)-2,7-dimethyl-8-(2-methyl-4-methoxyphenyl)pyrazolo(1,5-a)pyrimidine results in decreased expression of mRNA:
- Gulo, Rgn (PMID 19768707)

4-(3-pentylamino)-2,7-dimethyl-8-(2-methyl-4-methoxyphenyl)pyrazolo(1,5-a)pyrimidine results in increased expression of protein:
- Slco1a4, Tshb (PMID 15673846)

4-(3-pentylamino)-2,7-dimethyl-8-(2-methyl-4-methoxyphenyl)pyrazolo(1,5-a)pyrimidine affects the expression of mRNA:
- Akr1a1 (PMID 19768707)

Interactions in context:
- 4-(3-pentylamino)-2,7-dimethyl-8-(2-methyl-4-methoxyphenyl)pyrazolo(1,5-a)pyrimidine binds to and results in increased activity of NR1I2 protein (PMID 15673846)
- 4-(3-pentylamino)-2,7-dimethyl-8-(2-methyl-4-methoxyphenyl)pyrazolo(1,5-a)pyrimidine binds to and results in increased activity of NR1I3 protein (PMID 15673846)
